melanocortin-2 receptor accessory protein 2
KEGG ortholog K25968
Symbol: MRAP2

## Pathways
  map04900 (map04900)
  Growth hormone synthesis, secretion and action (map04935)

## Diseases
  Genetic obesity (H02106)

## Genes in model organisms
  Homo sapiens (human): MRAP2
  Mus musculus (house mouse): Mrap2
  Rattus norvegicus (rat): Mrap2
  Danio rerio (zebrafish): mrap2a, mrap2b

## References
  Chan LF et al. MRAP and MRAP2 are bidirectional regulators of the melanocortin receptor family. Proc Natl Acad Sci U S A 106:6146-51 (2009) doi:10.1073/pnas.0809918106
